HNRNPH3
Organism: Homo sapiens
Identifier: P31942
Protein name: Heterogeneous nuclear ribonucleoprotein H3

Regulation collected from pathway and interaction resources:
PIM2 (Serine/threonine-protein kinase pim-2) acts on HNRNPH3 [HPRD, PhosphoPoint, SPIKE; PMID 16169070, 16713569]
STK24 (Serine/threonine-protein kinase 24) activates HNRNPH3 [SPIKE, Wang; PMID 17145710, 17353931]
FOXP3 (Forkhead box protein P3) regulates transcription of HNRNPH3 [HTRIdb; PMID 20554955]
STAT6 (Signal transducer and activator of transcription 6) regulates transcription of HNRNPH3 [PAZAR; PMID 21828071]
Binding partners, no direction known: ANXA11 [HPRD, SPIKE; PMID 16169070]; CCL13 [HPRD, SPIKE; PMID 16169070]; CRMP1 [HPRD, SPIKE; PMID 16169070]; EEF1G [HPRD, SPIKE; PMID 16169070]; ERG28 [HPRD, SPIKE; PMID 16169070]; HNRNPA1 [HINT, IntAct, Lit-BM-17; PMID 22446626, 26496610, 22365833, 25324306]; KAT5 [HPRD, SPIKE; PMID 16169070]; RPS4X [HPRD, SPIKE; PMID 16169070]; TTR [HPRD, SPIKE; PMID 16169070]; UTP14A [HPRD, SPIKE; PMID 16169070]; ZMYM2 [HPRD, SPIKE; PMID 15975576]

Intercellular roles and location: intracellular
NetPath pathways: T Cell Receptor (TCR)